Organism: Homo sapiens
EC: 1.1.1.35
Copies in the complex: 2

Reactions catalysed
3-Hydroxybutyryl-CoA + NAD => Acetoacetyl-CoA + NADH + Hydrogen Ion
3-Hydroxyhexanoyl-CoA + NAD <=> 3-Oxohexanoyl-CoA + NADH + Hydrogen Ion
3-Hydroxyoctanoyl-CoA + NAD <=> 3-Oxooctanoyl-CoA + Hydrogen Ion + NADH
3-Hydroxydecanoyl-CoA + NAD <=> 3-Oxodecanoyl-CoA + Hydrogen Ion + NADH
3-Hydroxydodecanoyl-CoA + NAD <=> 3-Oxododecanoyl-CoA + NADH + Hydrogen Ion
3-Hydroxytetradecanoyl-CoA + NAD <=> 3-Oxotetradecanoyl-CoA + NADH + Hydrogen Ion
3-Hydroxyhexadecanoyl-CoA + NAD <=> 3-Oxohexadecanoyl-CoA + NADH + Hydrogen Ion
(S)-Hydroxyoctadecanoyl-CoA + NAD => 3-Oxooctadecanoyl-CoA + NADH + Hydrogen Ion

Function
Plays an essential role in the mitochondrial beta-oxidation of short chain fatty acids. Exerts it highest activity toward 3-hydroxybutyryl-CoA.

Enzyme or complex: Hydroxyacyl-coenzyme A dehydrogenase, mitochondrial (HADH, UniProt Q16836)